MNXR187053: reaction in the MetaNetX namespace

Reaction: NADH (MNXM10) + Bacteriochlorophyllide a (MNXM726543) = 2-desacetyl-2-hydroxyethyl bacteriochlorophyllide a, (MNXM740378) + NAD(+) (MNXM8)
Mass and charge balanced.
Compounds:
- NADH (MNXM10; chebi:57945), C21H27N7O14P2, charge -2, SMILES NC(=O)C1=CN([C@@H]2O[C@H](COP(=O)([O-])OP(=O)([O-])OC[C@H]3O[C@@H](N4C=NC5=C4N=CN=C5N)[C@H](O)[C@@H]3O)[C@@H](O)[C@H]2O)C=CC1
- Bacteriochlorophyllide a (MNXM726543; keggC:C18155), C35H36MgN4O6, charge 0, SMILES CCC1C2=N/C(=C\C3=C(C(C)=O)C(C)=C4/C=C5\N=C(C6=C7C(=C(C)/C(=C/2)N7[Mg]N43)C(=O)[C@@H]6C(=O)OC)[C@@H](CCC(=O)O)[C@@H]5C)C1C
- 2-desacetyl-2-hydroxyethyl bacteriochlorophyllide a, (MNXM740378; seedM:cpd25549), C35H37MgN4O6, charge -1, SMILES CC[C@H]1C2=CC3=C(C)C4=C5C(=C6[C@@H](CCC(=O)[O-])[C@H](C)C7=CC8=C(C)C(C(C)O)=C9C=C([C@@H]1C)N2[Mg](N89)(N35)N76)C(C(=O)OC)C4=O
- NAD(+) (MNXM8; chebi:57540), C21H26N7O14P2, charge -1, SMILES NC(=O)C1=CC=C[N+]([C@@H]2O[C@H](COP(=O)([O-])OP(=O)([O-])OC[C@H]3O[C@@H](N4C=NC5=C4N=CN=C5N)[C@H](O)[C@@H]3O)[C@@H](O)[C@H]2O)=C1

The same reaction in each source database:
- ModelSEED rxn46757: NAD + 2-desacetyl-2-hydroxyethyl bacteriochlorophyllide a, = NADH + H+ + Bacteriochlorophyllide a
